Coenzyme A biosynthesis in Fusobacterium nucleatum subsp. nucleatum (strain ATCC 25586 / DSM 15643 / BCRC 10681 / CIP 101130 / JCM 8532 / KCTC 2640 / LMG 13131 / VPI 4355)

Class: Cofactor biosynthesis

Sub-pathway: CoA from (R)-pantothenate
Step 1 of 5: Type III pantothenate kinase, gene coaX (FN0761), UniProt Q8RFE4, EC 2.7.1.33
  (R)-pantothenate + ATP = (R)-4'-phosphopantothenate + ADP + H(+) [RHEA:16373]
  Cofactors: NH4(+), K(+)
  Location: Cytoplasm
  Evidence for the pathway: by sequence model
Step 4 of 5: Phosphopantetheine adenylyltransferase, gene coaD (FN0156), UniProt Q8RGX1, EC 2.7.7.3
  (R)-4'-phosphopantetheine + ATP + H(+) = 3'-dephospho-CoA + diphosphate [RHEA:19801]
  Cofactors: Mg(2+)
  Location: Cytoplasm
  Evidence for the pathway: by sequence model
Step 5 of 5: Dephospho-CoA kinase, gene coaE (FN1932), UniProt Q8RHR7, EC 2.7.1.24
  3'-dephospho-CoA + ATP = ADP + CoA + H(+) [RHEA:18245]
  Location: Cytoplasm
  Function: Catalyzes the phosphorylation of the 3'-hydroxyl group of dephosphocoenzyme A to form coenzyme A.
  Evidence for the pathway: by sequence model
